SPHK2, sphingosine kinase 2 (Homo sapiens)
==========================================

Lipid-related gene in the LIPID MAPS Proteome Database (LMP001959). Gene ID 56848. UniProt Q9NRA0, E9PCV4.

Synonyms: SK 2; SK-2; SPK 2; SPK-2
Map Location: 19q13.2
EC Number: 2.7.1.91
Summary: This gene encodes one of two sphingosine kinase isozymes that catalyze the phosphorylation of sphingosine into sphingosine 1-phosphate. Sphingosine 1-phosphate mediates many cellular processes including migration, proliferation and apoptosis, and also plays a role in several types of cancer by promoting angiogenesis and tumorigenesis. The encoded protein may play a role in breast cancer proliferation and chemoresistance. Alternatively spliced transcript variants encoding multiple isoforms have been observed for this gene. [provided by RefSeq, Aug 2011]
Biophysicochemical Properties: Kinetic parameters: KM=3.4 uM for sphingosine ; pH dependence: Optimum pH is 7.5. ;
Catalytic Activity: ATP + sphinganine = ADP + sphinganine 1- phosphate.
Catalytic Activity: ATP + sphingosine = ADP + sphingosine 1- phosphate.
Cofactor: Name=Mg(2+); Xref=ChEBI
Enzyme Regulation: Inhibited by sulfatide.
Function: Catalyzes the phosphorylation of sphingosine to form sphingosine 1-phosphate (SPP), a lipid mediator with both intra- and extracellular functions. Also acts on D-erythro- dihydrosphingosine, D-erythro-sphingosine and L-threo- dihydrosphingosine. Binds phosphoinositides.
Similarity: Contains 1 DAGKc domain. {ECO
Subcellular Location: Isoform 1: Cytoplasm. Membrane.
Subcellular Location: Isoform 2: Lysosome membrane.
KEGG pathways: Fc gamma R-mediated phagocytosis; Tuberculosis
GO function: ATP binding (IEA); D-erythro-sphingosine kinase activity (IEA); NAD+ kinase activity (IEA); Ras GTPase binding (NAS); diacylglycerol kinase activity (IEA); sphinganine kinase activity (NAS)
GO process: blood vessel development (IEA); brain development (IEA); cell proliferation (NAS); lipid phosphorylation (NAS); negative regulation of apoptotic process (NAS); positive regulation of cell proliferation (IEA); protein kinase C-activating G-protein coupled receptor signaling pathway (IEA); small molecule metabolic process (TAS); sphinganine-1-phosphate biosynthetic process (NAS); sphingolipid biosynthetic process (TAS); sphingolipid metabolic process (TAS); sphingosine metabolic process (IEA)
GO component: cytosol (IDA); lysosomal membrane (IDA); membrane (IDA)
Domains: ATP-NAD kinase-like domain; Diacylglycerol kinase, catalytic domain